# bcsABZC

Organism: Escherichia coli K-12 MG1655
Source: RegulonDB 14.5
Location: 3685700-3695236, reverse strand
Promoter sequences: the transcription start is the capital letter

Genes in order:
1. bcsA (b3533): cellulose synthase catalytic subunit
2. bcsB (b3532): cellulose synthase periplasmic subunit
3. bcsZ (b3531): endo-1,4-D-glucanase
4. bcsC (b3530): cellulose synthase outer membrane channel

Transcription units:
- bcsB, bcsZ, from promoter bcsBp (sigma70), start -66 from bcsB, sequence agggcatattccgtgtgctgacttctctggtttcctgggttgtatcgtttattccgcgccGcccggagcggagcgaaacgg; activated by FNR. Weak evidence, PMID 12754220.
- bcsA, bcsB, bcsZ, bcsC. Weak evidence, PMID 11260463, 8041620, 9278503, 34475859.
